Category: Kinase
Organism: Homo sapiens
Source: Wang, function

Members (212):
- ABL1, ACACA, AKT1, AKT3, ANKRD6, ARAF, ATM, ATR, BCR, BRAF, BTK, CAMK1, CAMK2A, CAMK2B, CAMK4, CAMKK2, CARD14, CD14, CDC37, CDC42, CDC42BPA, CDK1, CDK2, CDK4, CDK5, CDK6, CDK7, CDK9, CERK, CHEK1, CHEK2, CHKA, CHUK, CIT, CLK1, CNKSR1, CREBBP, CRKL, CSK, CSNK1A1, CSNK1D, CSNK1E, CSNK1G1, CSNK1G2, CSNK1G3, CSNK2A1, CSNK2A2, DAPK1, DGUOK, DIAPH1
- DIAPH2, DLK1, DUSP2, DVL3, DYRK1A, EIF2AK1, EIF2AK2, EIF2AK3, EIF2AK4, EPHA2, EPHA4, ERBB3, FER, FES, FGFR2, FGR, FLT4, FYN, GRK2, GSK3A, GSK3B, GTF2F1, HCK, IKBKB, IKBKE, IKBKG, ILK, IP6K2, IRAK1, IRAK3, IRAK4, ITK, JAK1, JAK2, JAK3, LCK, LIMK1, LYN, MAGI3, MAP2K1, MAP2K2, MAP2K3, MAP2K4, MAP2K5, MAP2K6, MAP2K7, MAP3K1, MAP3K10, MAP3K11, MAP3K12
- MAP3K14, MAP3K2, MAP3K20, MAP3K3, MAP3K4, MAP3K5, MAP3K7, MAP3K8, MAP3K9, MAP4K1, MAP4K2, MAP4K3, MAP4K5, MAPK1, MAPK10, MAPK11, MAPK12, MAPK13, MAPK14, MAPK3, MAPK7, MAPK8, MAPKAPK2, MAPKAPK3, MAPKAPK5, MINK1, MKNK1, MKNK2, MLC1, MOS, MTOR, MUSK, MYLK, NLK, NOX1, NTHL1, PAK1, PAK2, PAK6, PDK1, PDK2, PDPK1, PHKA2, PIK3CA, PIK3CB, PIK3CD, PIK3CG, PIK3R1, PIK3R2, PIK3R3
- PIM2, PIP4K2A, PIP5K1A, PKLR, PKN1, PKN2, PLK1, PLK3, PRKAA1, PRKACA, PRKACB, PRKAR1A, PRKAR1B, PRKCA, PRKCB, PRKCD, PRKCE, PRKCG, PRKCI, PRKCZ, PRKD1, PRKDC, PRKG2, PROK2, PROKR1, PTK2, PTK2B, PTK6, PTPRB, RAF1, RALA, RALBP1, RAN, RAP1A, RAP1B, RHOA, RIPK1, ROCK1, ROCK2, ROR2, ROS1, RPS6KA1, RPS6KA2, RPS6KA3, RPS6KA4, RPS6KA5, RPS6KB1, RYK, SPHK1, SPHK2
- SRC, STK11, STRADB, SYK, TAB1, TAB2, TBK1, TEC, TYK2, VRK1, YES1, ZAP70